Reaction: sinapate:CoA ligase (AMP-forming)
KEGG reaction R02221

## Equation
ATP + Sinapate + CoA <=> AMP + Diphosphate + Sinapoyl-CoA

## Compounds
  ATP (C00002, C10H16N5O13P3)
  CoA (C00010, C21H36N7O16P3S)
  Diphosphate (C00013, H4P2O7)
  AMP (C00020, C10H14N5O7P)
  Sinapoyl-CoA (C00411, C32H46N7O20P3S)
  Sinapate (C00482, C11H12O5)

## Substrate-product pairs
  CoA / Sinapoyl-CoA (RC00004)
  Sinapoyl-CoA / Sinapate (RC00131)

## Pathways
  Phenylpropanoid biosynthesis (map00940)
  Metabolic pathways (map01100)
  Biosynthesis of secondary metabolites (map01110)

## Enzymes
  4-coumarate---CoA ligase (EC 6.2.1.12)

## Orthologs
  4-coumarate--CoA ligase (K01904): Arabidopsis 4CL1, ACOS5, 4CL3, 4CL5, 4CL2, AT4G05160, AT4G19010, AT5G63380

## Cross-references
  RHEA: 72590
